# L-Arabino-1,4-lactone 5-phosphate
KEGG compound C22036

[Properties]
  Formula: C5H9O8P
  Exact mass: 228.0035
  Mol weight: 228.09

[Reactions]
  L-Arabino-1,4-lactone 5-phosphate + H2O <=> 5-Phospho-L-arabinate (R12249, EC 3.1.1.104)

[Cross-references]
  PubChem: 384585096
